MNXR149732: reaction in the MetaNetX namespace

Reaction: 25-O-deacetyl-27-O-demethylrifamycin SV = Demethyl-desacetyl-rifamycin S
Not balanced or not checked.

The same reaction in each source database:
- KEGG R06996: Demethyl-desacetyl-rifamycin S <=> 27-O-Demethyl-25-O-desacetylrifamycin SV
